Regulated operon: yhjR
Species: Bacillus subtilis 168
Database: DBTBS 4.1

Genes
Genes Synonyms Direction Genome position Function COG ID
yhjR
- 1135699..1136136 COG1633S

Operon evidence: Genome analysis
Reference: Kuwana R, et al. (2002)

Promoters

Binding factor Regulation Location Absolute position Binding seq.(cis-element) Experimental evidence
SigE Promoter ND ND ND Kuwana R, et al. (2002): SDS-PAGE RG
SigK Promoter -37:+18 1136154..1136208 CTCCGCACATCTCTCCCTGCCCAACATATACTTTTACAGAAGCCCAATTCCTAAG Eichenberger P, et al. (2004): Race-PCR

Terminator

No Data
